Reaction: ATP + 15,17(3)-seco-F430-17(3)-acid = ADP + coenzyme F430 + phosphate
Mass and charge balanced.
Compounds:
- ATP (MNXM3; chebi:30616), C10H12N5O13P3, charge -4, SMILES NC1=NC=NC2=C1N=CN2[C@@H]1O[C@H](COP(=O)([O-])OP(=O)([O-])OP(=O)([O-])[O-])[C@@H](O)[C@H]1O
- 15,17(3)-seco-F430-17(3)-acid (MNXM7345; chebi:136888), C42H47N6NiO14, charge -5, SMILES C[C@@]12CC(=O)N[C@@]13C[C@H]1[C@@H](CCC(=O)[O-])[C@](C)(CC(N)=O)C4=[N+]1[Ni-2]15N6C(=CC7=[N+]1[C@H](C4)[C@@H](CC(=O)[O-])[C@@H]7CCC(=O)[O-])[C@@H](CCC(=O)[O-])[C@H](CC(=O)[O-])C6=CC(=[N+]35)[C@H]2CCC(=O)[O-]
- ADP (MNXM40333; chebi:456216), C10H12N5O10P2, charge -3, SMILES NC1=NC=NC2=C1N=CN2[C@@H]1O[C@H](COP(=O)([O-])OP(=O)([O-])[O-])[C@@H](O)[C@H]1O
- coenzyme F430 (MNXM726722; chebi:60540), C42H46N6NiO13, charge -4, SMILES C[C@@]12CC(=O)N[C@@]13C[C@H]1[C@@H](CCC(=O)[O-])[C@](C)(CC(N)=O)C4=[N+]1[Ni-2]15N6C(=CC(=[N+]31)[C@H]2CCC(=O)[O-])[C@@H](CC(=O)[O-])[C@H](CCC(=O)[O-])C6=C1C(=O)CC[C@@H]2C1=[N+]5[C@H](C4)[C@H]2CC(=O)[O-]
- phosphate (MNXM9; chebi:43474), HO4P, charge -2, SMILES [H]OP(=O)([O-])[O-]

The same reaction in each source database:
- KEGG: 15,17(3)-Seco-F430-17(3)-acid + ATP <=> Coenzyme F430 + ADP + Orthophosphate
- MetaCyc: ATP + 15,173-seco-F430-173-acid => ADP + phosphate + oxidized factor 430
- Rhea: 15,17(3)-seco-F430-17(3)-acid + ATP = coenzyme F430 + ADP + phosphate
- ModelSEED: ATP + H+ + factor F430 seco-precursor = ADP + Phosphate + Factor F430

Names: 15,17(3)-seco-F430-17(3)-acid cyclo-ligase (ADP-forming); coenzyme F430 synthetase
EC numbers: 6.4.1.9 (coenzyme F430 synthetase)
Source identifiers: KEGG R11629, MetaCyc RXN-8063, Rhea 52904, ModelSEED rxn47116
MetaNetX MNXR122125
